Pathway: lipopolysaccharide biosynthesis
Organism: Helicobacter acinonychis (strain Sheeba)

Class: Bacterial outer membrane biogenesis

Member: 2-dehydro-3-deoxyphosphooctonate aldolase, gene kdsA (Hac_0256), UniProt Q17Z24, EC 2.5.1.55
  D-arabinose 5-phosphate + phosphoenolpyruvate + H2O = 3-deoxy-alpha-D-manno-2-octulosonate-8-phosphate + phosphate [RHEA:14053]
  Location: Cytoplasm
  Evidence for the pathway: by sequence model
Member: 3-deoxy-manno-octulosonate cytidylyltransferase, gene kdsB (Hac_0307), UniProt Q17YX7, EC 2.7.7.38
  3-deoxy-alpha-D-manno-oct-2-ulosonate + CTP = CMP-3-deoxy-beta-D-manno-octulosonate + diphosphate [RHEA:23448]
  Location: Cytoplasm
  Evidence for the pathway: by sequence model
